Caption: The estrogen signaling pathway. The estrogen signaling mainly includes activation of intracellular estrogen receptor (ER) that, upon ligand binding and dimerization, translocates to the nucleus, where it directly binds responsive elements of target genes involved in the cell growth, inflammation, proliferation, survival, and protein synthesis. Differently, estrogens mediate non-genomic effects and activate intracellular signaling through the binding of the plasma membrane receptors, ER variants and the G protein-coupled receptor (GPR30). This binding induces the rapid activation of protein kinases, phosphatidylinositol-3-kinase (PI3K), renin-angiotensin system (Ras) and rapidly accelerated fibrosarcoma (Raf), as well as the transcription factors nuclear factor kappa-light-chain-enhancer of activated B cells (NFκB) and mitogen-activated protein kinase (MAPK), which regulate the gene expression of estrogen target genes.
Paper: Estrogen-Receptor-Positive Breast Cancer in Postmenopausal Women: The Role of Body Composition and Physical Exercise. Ivan Dimauro, et al. Int J Environ Res Public Health. 2021 Sep;18(18):9834. PMC8467802, F1
Pathway figure: Estrogen-Receptor-Positive Breast Cancer in Postmenopausal Women: The Role of Body Composition and Physical Exercise
